HIF-1-Independent Mechanisms Regulating Metabolic Adaptation in Hypoxic Cancer Cells
HIF-1-Independent Mechanisms Regulating Metabolic Adaptation in Hypoxic Cancer Cells. Shen-Han Lee, et al. Cells. 2021 Sep;10(9):2371. PMC8472468, F2

Effects of the HIF-1 activation on the tricarboxylic acid cycle and associated pathways, including glutamine and citrate metabolism, in hypoxia. The mechanisms are highlighted in red, and the red arrows indicate the direction of flux via the metabolic pathways under the prevailing oxygen tension. (A) In normoxia, pyruvate produced via glycolysis enters the mitochondria, where it is converted to acetyl-CoA and enters the tri-carboxylic acid cycle (TCA). Citrate from the TCA can be exported from the mitochondria into the cytosol, where it is converted to acetyl-CoA for fatty acid synthesis. Cytosolic glutamine is converted to α-ketoglutarate and transported into the mitochondria where it enters the TCA. A key regulator of autophagy, Beclin 1 is inhibited by Bcl-2 and Bcl-XL, thereby decreasing autophagy. (B) In hypoxia, HIF-1 activation results in increased flux through the glycolytic pathway, as well as accumulation of pyruvate and conversion into lactate. BNIP3 and BNIP3L (not shown in this figure) are expressed under the control of HIF-1, which then interact with Bcl-2 and Bcl-XL to liberate Beclin 1. Beclin 1 induces mitochondrial autophagy, reducing the formation of mitochondrial reactive oxygen species under hypoxia. Fatty acid synthesis is maintained by reductive carboxylation of glutamine, formation of citrate, and conversion of citrate into acetyl-CoA in the cytoplasm.
